A biochemical reaction

[Equation]
Pelargonidin 3-O-glucoside + 1-O-Sinapoyl-beta-D-glucose <=> Pelargonin + Sinapate

[Compounds]
- Sinapate (C00482, C11H12O5)
- 1-O-Sinapoyl-beta-D-glucose (C01175, C17H22O10)
- Pelargonin (C08725, C27H31O15)
- Pelargonidin 3-O-glucoside (C12137, C21H21O10)

[Substrate-product pairs]
- Pelargonin / Pelargonidin 3-O-glucoside (RC00171)
- Sinapate / 1-O-Sinapoyl-beta-D-glucose (RC00523)

[Pathways]
- Anthocyanin biosynthesis (map00942)

Name of this reaction: 1-O-sinapoyl-beta-D-glucose:pelargonidin-3-O-beta-D-glucoside 5-O-beta-D-glucosyltransferase
KEGG reaction R10298

[Enzymes]
- cyanidin 3-O-glucoside 5-O-glucosyltransferase (acyl-glucose) (EC 2.4.1.299)

[Orthologs]
- cyanidin 3-O-glucoside 5-O-glucosyltransferase (acyl-glucose) (AA5GT, K17194)
